A compound

Properties
  Formula: C8H10O2
  Exact mass: 138.0681
  Mol weight: 138.1638

Reactions
  4-Ethylphenol + NADPH + H+ + Oxygen <=> this compound + NADP+ + H2O (R06890, EC 1.14.13.-)
  this compound + NAD+ <=> 4'-Hydroxyacetophenone + NADH + H+ (R06891, EC 1.1.1.-)

Pathways
  Bisphenol degradation (map00363)
  Microbial metabolism in diverse environments (map01120)

The compound described above: 1-(4'-Hydroxyphenyl)ethanol
KEGG compound C13638
Also called: 4-Hydroxy-alpha-methyl-benzenemethanol; 4-(1-Hydroxyethyl)phenol

Cross-references
  CAS: 2380-91-8
  PubChem: 586254
  ChEBI: 31042
  NIKKAJI: J213.243E
